a tetradecaketide-[naphthomycin-PKS] (cpd48955) in ModelSEED biochemistry

formula C54H74N4O18PR2S, charge -1; SMILES *[NH2+][C@@H](COP(=O)([O-])OCC(C)(C)[C@@H](O)C(=O)NCCC(=O)NCCSC(=O)/C(C)=C/C=C/C=C/C(C)C(O)CC(=O)/C(C)=C/CC(O)/C=C/C(C)C(O)C(C)/C=C(\C)C(=O)[C-]1C(=O)C(C)C(O)C2=C1C(=O)C=C(N)C2=O)C(*)=O

Synonyms: (2E,4E,6E,12E,16E,21E)-23-(6-amino-2,4-dihydroxy-3-methyl-5,8-dioxo-3,4-dihydronaphthalen-1-yl)-9,15,19-trihydroxy-2,8,12,18,20,22-hexamethyl-11,23-dioxotricosa-2,4,6,12,16,21-hexaenoyl-[naphthomycin-PKS]

MetaCyc Tetradecaketide-Naphthomycin-PKS

Formed in:
- 8 NADPH + 17 H+ + 5 Malonyl-CoA + 5 D-methylmalonyl-CoA + a 7-(5-amino-3,6-dioxocyclohexa-1,4-dien-1-yl)-7-hydroxy-2,6-dimethyl-3,5-dioxoheptanoyl-[naphthomycin PKS] <=> 6 H2O + 8 NADP + 10 CoA + 10 CO2 + a tetradecaketide-[naphthomycin-PKS] (rxn57546)
Consumed in:
- H+ + a tetradecaketide-[naphthomycin-PKS] <=> Polyketide-ACP-Proteins + pronaphthomycin (rxn58159)